Regulator: CSNK1D
Type: protein
Organism: Homo sapiens
Identifier: P48730
Protein name: Casein kinase I isoform delta

Targets:
1. CSNK1D up-regulates AXIN1 by binding; target in GSK3B/Axin/APC. PMID 12000790
2. CSNK1D up-regulates GSK3B/Axin/APC (complex) by binding. PMID 12000790
3. CSNK1D up-regulates AXIN1 by phosphorylation at Ser46; target in GSK3B/Axin/APC. PMID 12000790
4. CSNK1D up-regulates the activity of CDK5 by phosphorylation at Ser159. PMID 10500146
5. CSNK1D up-regulates the activity of DCK by phosphorylation at Ser74. PMID 20637175
6. CSNK1D up-regulates DVL2 by phosphorylation at Thr224, Ser143. PMID 22609948
7. CSNK1D up-regulates the activity of GJA1 by phosphorylation at Ser325, Ser330, Ser328. PMID 12270943
8. CSNK1D up-regulates GSK3B/Axin/APC (complex) by phosphorylation. PMID 12000790
9. CSNK1D up-regulates KIR3DL1 by phosphorylation at Ser388, Ser385. PMID 17911614
10. CSNK1D up-regulates the activity of LRP6 by phosphorylation at Thr1479, Thr1493. PMID 35487243
11. CSNK1D up-regulates the activity of MAPRE1 by phosphorylation. PMID 22123863
12. CSNK1D up-regulates NCOA3 by phosphorylation at Ser601. PMID 19339517
13. CSNK1D up-regulates the activity of PPP5C by phosphorylation at Thr362. PMID 29141220
14. CSNK1D up-regulates PRH1 by phosphorylation at Ser24. PMID 10684652
15. CSNK1D up-regulates the activity of PSEN2 by phosphorylation at Ser327, Ser330, Ser335. PMID 9558331
16. CSNK1D up-regulates TP53 by phosphorylation at Ser20, Thr18. PMID 10734067, PMID 10606744
17. CSNK1D up-regulates UHRF1 by phosphorylation at Ser95. PMID 23297342
18. CSNK1D down-regulates the activity of CDH1 by phosphorylation at Ser844. PMID 17353278
19. CSNK1D down-regulates CTNNB1 by phosphorylation at Ser45. PMID 12000790
20. CSNK1D down-regulates the activity of ERG by phosphorylation. PMID 26344095
21. CSNK1D down-regulates HIF1A by phosphorylation at Ser247. PMID 20699359
22. CSNK1D down-regulates the activity of KDR by phosphorylation. PMID 22711876
23. CSNK1D down-regulates LEF1 by phosphorylation. PMID 15747065
24. CSNK1D down-regulates MAPT by phosphorylation at Thr522, Ser519, Ser396, Ser721. PMID 14761950
25. CSNK1D down-regulates MDM2 by phosphorylation at Ser253, Ser246, Ser262, Ser121, Ser118. PMID 20708156, PMID 12167711
26. CSNK1D down-regulates the activity of MDM2 by phosphorylation at Ser269. PMID 12167711
27. CSNK1D destabilizes MTSS1 by phosphorylation at Ser322. PMID 24318128
28. CSNK1D destabilizes PER1 by phosphorylation. PMID 11865049, PMID 11165242
29. CSNK1D destabilizes PER2 by phosphorylation at Ser480. PMID 30425162, PMID 11165242
30. CSNK1D destabilizes PER3 by phosphorylation. PMID 11865049
31. CSNK1D destabilizes SMARCA4 by phosphorylation at Ser35, Ser31. PMID 30177679
32. CSNK1D destabilizes TOP2B by phosphorylation at Ser1132. PMID 32015321
33. CSNK1D destabilizes WEE1 by phosphorylation at Ser212. PMID 24817118
34. CSNK1D down-regulates WWTR1 by phosphorylation at Ser314. PMID 24715453
35. CSNK1D down-regulates YAP1 by phosphorylation at Ser400, Ser403; target modified by phosphorylation:Ser127. PMID 24715453, PMID 23431053
36. CSNK1D destabilizes ZNF322 by phosphorylation at Ser396. PMID 28581525
37. CSNK1D acts, with unknown effect, on BACE1 by phosphorylation at Ser498. PMID 11278841
38. CSNK1D acts, with unknown effect, on PSEN2 by phosphorylation at Ser7, Ser9, Ser19. PMID 8972483